MNXR171557: reaction in the MetaNetX namespace

Reaction: CoA (MNXM727276) + jasmolin I (MNXM738471) = (Z,S)-jasmololone (MNXM747401) + (1R,3R)-chrysanthemoyl-CoA (MNXM97357)
Mass and charge balanced.

The same reaction in each source database:
- Rhea 60752: (Z,S)-jasmololone + (1R,3R)-chrysanthemoyl-CoA = jasmolin I + CoA
